iAM_Pk459: Transport, mitochondria
Organism: Plasmodium knowlesi strain H
5 reactions and 2 genes.
The model file names no subsystems; reactions are grouped by the subsystem or pathway that their identifiers have in BiGG, VMH, KEGG or MetaCyc, so a group may be only a fragment of its pathway.

1. FAD transport by free diffusion, mitochondria (FADtm)
   FAD [cytosol] ⇌ FAD [mitochondria]

2. FADH2 transport, mitochondria (FADH2tm)
   FADH2 [cytosol] ⇌ FADH2 [mitochondria]

3. Dicarboxylate/tricarboxylate carrier (oaa:cit), mitochondrial (OAACITtm)
   Citrate [mitochondria] + Oxaloacetate [cytosol] ⇌ Citrate [cytosol] + Oxaloacetate [mitochondria]
   Genes: PKNH_1443000

4. Dicarboxylate/tricarboxylate carrier (akg:cit), mitochondrial (AKGCITtm)
   2-Oxoglutarate [cytosol] + Citrate [mitochondria] ⇌ 2-Oxoglutarate [mitochondria] + Citrate [cytosol]
   Genes: PKNH_1317900 or PKNH_1443000

5. Dicarboxylate/tricarboxylate carrier (oaa:akg), mitochondrial (OAAAKGtm)
   2-Oxoglutarate [mitochondria] + Oxaloacetate [cytosol] ⇌ 2-Oxoglutarate [cytosol] + Oxaloacetate [mitochondria]
   Genes: PKNH_1317900

Genes: PKNH_1317900, PKNH_1443000